L-histidine degradation into L-glutamate: steps and enzymes across species

Class: Amino-acid degradation. Curated in 331 organisms.

Regulators:
- Histidine utilization repressor, 3 proteins

Sub-pathway: N-formimidoyl-L-glutamate from L-histidine
Step 1 of 3:
- Histidine ammonia-lyase (EC 4.3.1.3), 192 proteins: L-histidine = trans-urocanate + NH4(+)
- Probable histidine ammonia-lyase (EC 4.3.1.3), 5 proteins: L-histidine = trans-urocanate + NH4(+)
- hal-like protein DDB_G0273787/DDB_G0273081 (EC 4.3.1.3), 1 protein: L-histidine = trans-urocanate + NH4(+)
- Histidine ammonia-lyase 1 (EC 4.3.1.3), 1 protein: L-histidine = trans-urocanate + NH4(+)
- Histidine ammonia-lyase 2 (EC 4.3.1.3), 1 protein: L-histidine = trans-urocanate + NH4(+)
- Bifunctional imidazolonepropionase/histidine ammonia-lyase (EC 3.5.2.7, 4.3.1.3), 1 protein: 4-imidazolone-5-propanoate + H2O = N-formimidoyl-L-glutamate; L-histidine = trans-urocanate + NH4(+)
Step 2 of 3:
- Urocanate hydratase (EC 4.2.1.49), 164 proteins: 4-imidazolone-5-propanoate = trans-urocanate + H2O
- Probable urocanate hydratase (EC 4.2.1.49), 5 proteins: 4-imidazolone-5-propanoate = trans-urocanate + H2O
- Uurocanate hydratase (EC 4.2.1.49), 1 protein: 4-imidazolone-5-propanoate = trans-urocanate + H2O
Step 3 of 3:
- Imidazolonepropionase (EC 3.5.2.7), 267 proteins: 4-imidazolone-5-propanoate + H2O = N-formimidoyl-L-glutamate
- Probable imidazolonepropionase (EC 3.5.2.7), 8 proteins: 4-imidazolone-5-propanoate + H2O = N-formimidoyl-L-glutamate
- Probable imidazolonepropionase amdh-1 (EC 3.5.2.7), 1 protein: 4-imidazolone-5-propanoate + H2O = N-formimidoyl-L-glutamate
- Bifunctional imidazolonepropionase/histidine ammonia-lyase (EC 3.5.2.7, 4.3.1.3), 1 protein: 4-imidazolone-5-propanoate + H2O = N-formimidoyl-L-glutamate; L-histidine = trans-urocanate + NH4(+)

Sub-pathway: L-glutamate from N-formimidoyl-L-glutamate (deiminase route)
Step 1 of 2:
- Formimidoylglutamate deiminase (EC 3.5.3.13), 1 protein: N-formimidoyl-L-glutamate + H2O = N-formyl-L-glutamate + NH4(+)
Step 2 of 2:
- N-formylglutamate deformylase (EC 3.5.1.68), 2 proteins: N-formyl-L-glutamate + H2O = formate + L-glutamate

Sub-pathway: L-glutamate from N-formimidoyl-L-glutamate (hydrolase route)
Step 1 of 1:
- Formimidoylglutamase (EC 3.5.3.8), 96 proteins: N-formimidoyl-L-glutamate + H2O = formamide + L-glutamate

Sub-pathway: L-glutamate from N-formimidoyl-L-glutamate (transferase route)
Step 1 of 1:
- Formimidoyltransferase-cyclodeaminase (EC 2.1.2.5, 4.3.1.4), 6 proteins: 5-formimidoyltetrahydrofolate + L-glutamate = N-formimidoyl-L-glutamate + (6S)-5,6,7,8-tetrahydrofolate; 5-formimidoyltetrahydrofolate + 2 H(+) = (6R)-5,10-methenyltetrahydrofolate + NH4(+)
- Glutamate formimidoyltransferase (EC 2.1.2.5, 6.3.3.2), 3 proteins: (6S)-5-formyl-5,6,7,8-tetrahydrofolate + L-glutamate = N-formyl-L-glutamate + (6S)-5,6,7,8-tetrahydrofolate + H(+); 5-formimidoyltetrahydrofolate + L-glutamate = N-formimidoyl-L-glutamate + (6S)-5,6,7,8-tetrahydrofolate; (6S)-5-formyl-5,6,7,8-tetrahydrofolate + ATP = (6R)-5,10-methenyltetrahydrofolate + ADP + phosphate
